SGK1 (serum/glucocorticoid regulated kinase 1)
Signalling relations curated in SPIKE. Organism: Homo sapiens.

Upstream: PDK1 activates (+) SGK1 by phosphorylation [Russell 2007, PMID 17684529]
Downstream: SGK1 activates (+) KCNQ4 [Seebohm 2005, PMID 16301825]
Downstream: SGK1 inhibits (-) FOXO3 by phosphorylation [Maiese 2009, PMID 18985696]
Downstream: SGK1 inhibits (-) FOXO1 by phosphorylation [Russell 2007, PMID 17684529]
Interacts with: GANAB (Y2H) [PMID 17145710, 17353931]; NASP (Y2H) [PMID 17145710]; PA2G4 (Y2H) [PMID 17145710, 17353931]; CREB1 [PMID 15733869]; OLA1 (Y2H) [PMID 17145710, 17353931]; HYOU1 (Y2H) [PMID 17145710, 17353931]; SF3B2 (Y2H) [PMID 17145710, 17353931]; HNRNPL (Y2H) [PMID 17145710, 17353931]; FSCN1 (Y2H) [PMID 17145710, 17353931]; DDX6 (Y2H) [PMID 17145710, 17353931]; VCP (Y2H) [PMID 17145710, 17353931]; VARS1 (Y2H) [PMID 17145710, 17353931]; CBR3 (Y2H) [PMID 17145710]; FOXO3 [PMID 11154281]; MARCKS (Y2H) [PMID 17145710]; CS (Y2H) [PMID 17145710]; MOB1A (Y2H) [PMID 17145710, 17353931]; RPS3A (Y2H) [PMID 17145710, 17353931]; TSLIG3B (Y2H) [PMID 17145710]; IGHA1 (Y2H) [PMID 17145710]; EZR (Y2H) [PMID 17145710, 17353931]; ATP5F1D (Y2H) [PMID 17145710]; GAPDH (Y2H) [PMID 17145710, 17353931]; KPNA2 (IP) [PMID 16189514]; IPO4 (Y2H) [PMID 17145710]
Interacts with: LTF (IP) [PMID 17353931]; NEDD4L (IP) [PMID 16189514]; CD40 (Y2H) [PMID 17145710, 17353931]; HNRNPM (Y2H) [PMID 17145710, 17353931]; MYH1 (Y2H) [PMID 17145710]; PDK1 [PMID 17314099]; CDC37 (Y2H) [PMID 17145710, 17353931]; PSMD6 (Y2H) [PMID 17145710, 17353931]; PIP (Y2H) [PMID 17145710, 17353931]; PDPK1 (IP) [PMID 16189514]; TUFM (Y2H) [PMID 17145710, 17353931]; EIF3F (Y2H) [PMID 17145710, 17353931]; IARS1 (IP) [PMID 17353931]; EIF3I (Y2H) [PMID 17145710, 17353931]; PABPC1 (Y2H) [PMID 17145710, 17353931]; PAICS (Y2H) [PMID 17145710, 17353931]; PIGR (Y2H) [PMID 17145710, 17353931]; PSMA6 (Y2H) [PMID 17145710, 17353931]; GDI2 (Y2H) [PMID 17145710, 17353931]; PFAS (Y2H) [PMID 17145710, 17353931]; LETM1 (Y2H) [PMID 17145710]; MAPK7 (IP) [PMID 16189514]